Enzyme: MIB2
Organism: Homo sapiens
Modification: polyubiquitination
Protein name: E3 ubiquitin-protein ligase MIB2

Substrates and sites (the sources may list a subunit or partner of the modifying enzyme):
- RIPK1: Lys377 [SIGNOR; PMID 29642005]; Lys634 [SIGNOR; PMID 29642005]